Category: Glycosyltransferase
Organism: Homo sapiens
Source: UniProt keyword, keyword

Members (232):
- A3GALT2, A4GALT, A4GNT, ABO, AGL, ALG1, ALG10, ALG10B, ALG11, ALG12, ALG13, ALG1L2, ALG2, ALG3, ALG5, ALG6, ALG8, ALG9, APRT, ART1, ART3, ART4, ART5, B3GALNT1, B3GALNT2, B3GALT1, B3GALT2, B3GALT4, B3GALT5, B3GALT6, B3GALT9, B3GLCT, B3GNT2, B3GNT3, B3GNT4, B3GNT5, B3GNT6, B3GNT7, B3GNT8, B3GNT9, B3GNTL1, B4GALNT1, B4GALNT2, B4GALNT3, B4GALT1, B4GALT2, B4GALT3, B4GALT4, B4GALT5, B4GALT6
- B4GALT7, B4GAT1, C1GALT1, COLGALT1, COLGALT2, DPAGT1, DPM1, DPY19L1, DPY19L2, DPY19L2P1, DPY19L2P2, DPY19L3, DPY19L4, EOGT, EXT1, EXT2, EXTL1, EXTL2, EXTL3, FUT1, FUT10, FUT11, FUT2, FUT3, FUT4, FUT5, FUT6, FUT7, FUT8, FUT9, GALNT1, GALNT10, GALNT11, GALNT12, GALNT13, GALNT14, GALNT15, GALNT16, GALNT17, GALNT18, GALNT2, GALNT3, GALNT4, GALNT5, GALNT6, GALNT7, GALNT8, GALNT9, GALNTL6, GBA1
- GBA2, GBE1, GBGT1, GCNT1, GCNT2, GCNT3, GCNT4, GCNT7, GLT1D1, GLT6D1, GLT8D1, GLT8D2, GTDC1, GXYLT1, GXYLT2, GYS1, GYS2, HAS1, HAS2, HAS3, HPRT1, LARGE1, LARGE2, LFNG, MFNG, MGAT1, MGAT2, MGAT3, MGAT4A, MGAT4B, MGAT4C, MGAT5, MGAT5B, MTAP, NAMPT, OGT, PARP1, PARP10, PARP11, PARP12, PARP14, PARP15, PARP16, PARP2, PARP3, PARP4, PARP6, PARP8, PARP9, PIGA
- PIGB, PIGM, PIGV, PIGZ, PLOD3, PNP, POFUT1, POFUT2, POGLUT1, POGLUT2, POGLUT3, POMGNT1, POMGNT2, POMT1, POMT2, PPAT, PYGB, PYGL, PYGM, QPRT, QTRT1, RFNG, SIRT4, SIRT6, ST3GAL1, ST3GAL2, ST3GAL3, ST3GAL4, ST3GAL5, ST3GAL6, ST6GAL1, ST6GAL2, ST6GALNAC1, ST6GALNAC2, ST6GALNAC3, ST6GALNAC4, ST6GALNAC5, ST6GALNAC6, ST8SIA1, ST8SIA2, ST8SIA3, ST8SIA4, ST8SIA5, ST8SIA6, STT3A, STT3B, TIPARP, TMEM260, TNKS, TNKS2
- TYMP, UGCG, UGGT1, UGGT2, UGT1A1, UGT1A10, UGT1A3, UGT1A4, UGT1A5, UGT1A6, UGT1A7, UGT1A8, UGT1A9, UGT2A1, UGT2A2, UGT2A3, UGT2B10, UGT2B11, UGT2B15, UGT2B17, UGT2B28, UGT2B4, UGT2B7, UGT3A1, UGT3A2, UGT8, UMPS, UPP1, UPP2, XXYLT1, XYLT1, XYLT2